Characterised fungal biosynthetic genes: ascochin (FunBGCs)

Organism: Paraphaeosphaeria sp. SJC-F9

Genes, in cluster order
- ascC (511 aa, +): cytochrome P450 monooxygenase AscC

References: PMID 38815056